Organism: Vibrio parahaemolyticus serotype O3:K6 (strain RIMD 2210633)

Sub-pathway: L-leucine from 3-methyl-2-oxobutanoate
Step 1 of 4: 2-isopropylmalate synthase, gene leuA (VP0346), UniProt Q87SS7, EC 2.3.3.13
  3-methyl-2-oxobutanoate + acetyl-CoA + H2O = (2S)-2-isopropylmalate + CoA + H(+) [RHEA:21524]
  Cofactors: Mn(2+)
  Location: Cytoplasm
  Function: Catalyzes the condensation of the acetyl group of acetyl-CoA with 3-methyl-2-oxobutanoate (2-ketoisovalerate) to form 3-carboxy-3-hydroxy-4-methylpentanoate (2-isopropylmalate).
  Evidence for the pathway: by sequence model
Step 2 of 4: 3-isopropylmalate dehydratase large subunit, gene leuC (VP0343), UniProt Q87SS9, EC 4.2.1.33
  (2R,3S)-3-isopropylmalate = (2S)-2-isopropylmalate [RHEA:32287]
  Cofactors: [4Fe-4S] cluster
  Function: Catalyzes the isomerization between 2-isopropylmalate and 3-isopropylmalate, via the formation of 2-isopropylmaleate.
  Evidence for the pathway: by sequence model
Step 2 of 4: 3-isopropylmalate dehydratase small subunit, gene leuD (VP0342), UniProt Q87ST0, EC 4.2.1.33
  (2R,3S)-3-isopropylmalate = (2S)-2-isopropylmalate [RHEA:32287]
  Evidence for the pathway: by sequence model
Step 3 of 4: 3-isopropylmalate dehydrogenase, gene leuB (VP0344), UniProt Q87SS8, EC 1.1.1.85
  (2R,3S)-3-isopropylmalate + NAD(+) = 4-methyl-2-oxopentanoate + CO2 + NADH [RHEA:32271]
  Cofactors: Mg(2+), Mn(2+)
  Location: Cytoplasm
  Function: Catalyzes the oxidation of 3-carboxy-2-hydroxy-4-methylpentanoate (3-isopropylmalate) to 3-carboxy-4-methyl-2-oxopentanoate. The product decarboxylates to 4-methyl-2 oxopentanoate.
  Evidence for the pathway: by sequence model

Pathway: L-leucine biosynthesis (amino-acid biosynthesis) in Vibrio parahaemolyticus serotype O3:K6 (strain RIMD 2210633).
